MNXR121020: alkene monooxygenase

Reaction: NADH (MNXM10) + 2-methylprop-1-ene (MNXM150613) + H(+) (MNXM1) + O2 (MNXM735438) = 2,2-Dimethyloxirane (MNXM116286) + NAD(+) (MNXM8) + H2O (WATER)
Mass and charge balanced.
EC numbers: 1.14.13.69 (alkene monooxygenase)

The same reaction in each source database:
- MetaCyc RXN-17588: 2-methylprop-1-ene + dioxygen + NADH + H+ => 1,2-epoxy-2-methylpropane + H2O + NAD+
- ModelSEED rxn46199: NADH + O2 + H+ + 2-methylprop-1-ene = H2O + NAD + 1,2-epoxy-2-methylpropane
